tRNA-Dihydrouridines (cpd28566) in ModelSEED biochemistry

formula C9H12N2O12P2R2, charge -2; SMILES *OP(=O)([O-])OC[C@H]1O[C@@H](N2CCC(=O)NC2=O)[C@H](O)[C@@H]1OP(=O)([O-])O*

Synonyms: a tRNA containing 5,6-dihydrouridine

MetaCyc tRNA-Dihydrouridines

Formed in:
- All-tRNAs <=> tRNA-Dihydrouridines (rxn25986)
Consumed in:
- NADP + tRNA-Dihydrouridines <=> NADPH + H+ + tRNA-uridines (rxn40578, EC 1.1.1.-)